USV1 (SGD:S000006151)
GO-CAM causal activity model. Organism: Saccharomyces cerevisiae S288C.

Annotated activities:
- USV1 acts in regulation of transcription by RNA polymerase II (part of cellular response to salt stress) [mutant phenotype: PMID 18667581]
- USV1 has sequence-specific DNA binding [high throughput direct assay: PMID 19111667]
- USV1 has zinc ion binding [automatically integrated combinatorial: PMID 30358795]
Other statements:
- USV1 (located in nucleus) [direct assay: PMID 18667581]
- USV1 (located in nucleus) [direct assay: PMID 27663510]